A compound

## Properties
- Formula: C29H52
- Exact mass: 400.4069
- Mol weight: 400.72

The compound described above: Stigmastane
KEGG compound C19666

## Cross-references
- PubChem: 135626134
